Kinetic measurements of one enzymatic reaction
Homo sapiens: alpha-N-acetylgalactosaminidase (EC 3.2.1.49).
  forward direction; rate law Michaelis-Menten; pH 4.4, 37 °C; Vmax 0.000154 ± 8.333e-06 mol s^-1 g^-1, Km(Globopentaose) 0.0037 ± 0.0005 M, concentration(Globopentaose) 0.0004 to 0.01 M

Reaction: H2O + Globopentaose <-> N-Acetylgalactosamine + N-Acetyl-D-galactosaminyl-1,3-D-galactosyl-1,4-D-galactosyl-1,4-D-glucopyranose (SABIO-RK)
MetaNetX Reaction: MNXR131896